iCstrKCNa01FB23 (BioModels MODEL2304270005): Valine, leucine and isoleucine biosynthesis
Organism: Corynebacterium striatum
12 reactions and 9 genes.

reaction | equation | compartment | EC | gene rule | PMID
2-aceto-2-hydroxybutanoate synthase | 2-Oxobutanoate + H+ + Pyruvate → (S)-2-Aceto-2-hydroxybutanoate + CO2 | cytosol | 2.2.1.6 | WP_086891865 | -
Acetolactate synthase | H+ + 2 Pyruvate → (S)-2-Acetolactate + CO2 | cytosol | 2.2.1.6 | WP_049160175 or WP_086891865 or (WP_049160175 and WP_086891507) | -
Dihydroxy-acid dehydratase (2,3-dihydroxy-3-methylbutanoate) | (R)-2,3-Dihydroxy-3-methylbutanoate → 3-Methyl-2-oxobutanoate + H2O | cytosol | 4.2.1.9 | WP_086891509 | -
2-isopropylmalate synthase | 3-Methyl-2-oxobutanoate + Acetyl-CoA + H2O → 3-Carboxy-3-hydroxy-4-methylpentanoate + CoA + H+ | cytosol | 2.3.3.13 | WP_086892252 | -
2-isopropylmalate hydratase | 2-Isopropylmaleate + H2O ⇌ 3-Carboxy-3-hydroxy-4-methylpentanoate | cytosol | 4.2.1.33 | WP_086891484 and WP_086891485 | -
Valine transaminase | 2-Oxoglutarate + L-Valine ⇌ 3-Methyl-2-oxobutanoate + L-Glutamate | cytosol | 2.6.1.6 | WP_086892372 | -
Isoleucine transaminase | 2-Oxoglutarate + L-Isoleucine ⇌ (S)-3-Methyl-2-oxopentanoate + L-Glutamate | cytosol | 2.6.1.42 | WP_086892372 | -
Leucine transaminase | 2-Oxoglutarate + L-Leucine ⇌ 4-Methyl-2-oxopentanoate + L-Glutamate | cytosol | 2.6.1.67 | WP_086892372 | -
Dihydroxy-acid dehydratase (2,3-dihydroxy-3-methylpentanoate) | (R)-2,3-Dihydroxy-3-methylpentanoate → (S)-3-Methyl-2-oxopentanoate + H2O | cytosol | 4.2.1.9 | WP_086891509 | -
3-isopropylmalate dehydrogenase | 3-Carboxy-2-hydroxy-4-methylpentanoate + NAD+ → 3-Carboxy-4-methyl-2-oxopentanoate + H+ + NADH | cytosol | 1.1.1.85 | WP_086891502 | -
2-Oxo-4-methyl-3-carboxypentanoate decarboxylation | 3-Carboxy-4-methyl-2-oxopentanoate + H+ → 4-Methyl-2-oxopentanoate + CO2 | cytosol | 1.1.1.85 | none (spontaneous) | -
3-isopropylmalate dehydratase | 3-Carboxy-2-hydroxy-4-methylpentanoate ⇌ 2-Isopropylmaleate + H2O | cytosol | 4.2.1.33 | WP_086891484 and WP_086891485 | -